SBML model, repository marcorusc/HandsOn_PRIMe: Mammalian Cell Cycle 2006

Publication: PMID 16873462

Motivation: To understand the behaviour of complex biological regulatory networks, a proper integration of molecular data into a full-fledge formal dynamical model is ultimately required. As most available data on regulatory interactions are qualitative, logical modelling offers an interesting framework to delineate the main dynamical properties of the underlying networks. Results: Transposing a generic model of the core network controlling the mammalian cell cycle into the logical framework, we compare different strategies to explore its dynamical properties. In particular, we assess the respective advantages and limits of synchronous versus asynchronous updating assumptions to delineate the asymptotical behaviour of regulatory networks. Furthermore, we propose several intermediate strategies to optimize the computation of asymptotical properties depending on available knowledge. Availability: The mammalian cell cycle model is available in a dedicated XML format (GINML) on our website, along with our logical simulation software GINsim (http://gin.univ-mrs.fr/GINsim). Higher resolution state transitions graphs are also found on this web site (Model Repository page).

Compartments: cytosol

Species
- Cdc20: symbol S_1; initial 0; levels 0-1. APC/C activator protein CDC20 (Saccharomyces cerevisiae)
- E2F: symbol S_2; initial 0; levels 0-1
- CycB: symbol S_3; initial 0; levels 0-1
- CycE: symbol S_4; initial 0; levels 0-1. cdk2/Cyclin E (in mammals)
- p27: symbol S_5; initial 0; levels 0-1. cyclin-dependent kinase inhibitor 2B (CDKN2B) UniProt Accession ID: P42772 cyclin-dependent kinase inhibitor 1A (CDKN1A) UniProt Accession ID: Q6FI05 cyclin-dependent kinase inhibitor 1B (CDKN1B) UniProt
- UbcH10: symbol S_6; initial 0; levels 0-1. E2 ubiquitin conjugating enzyme UbcH10
- Cdh1: symbol S_7; initial 0; levels 0-1. PC/C activator protein CDH1 (Saccharomyces cerevisiae) UniProt ID: P53197
- CycD: symbol S_8; initial 0; levels 0-1. CycD here stands for the whole cdk4/6-Cyclin D complex.
- Rb: symbol S_9; initial 0; levels 0-1. Retinoblastoma 1 UniProt ID: P06400 Gene Name: RB1 Gene ID: 5925
- CycA: symbol S_10; initial 0; levels 0-1. cdk2/Cyclin A

Logical rules
- Cdc20: level 1 if S_3 = 1; otherwise 0
   inputs: CycB (activates)
   CycB activates Cdc20 PMID0Fauré A, 200616873462Fauré A, Naldi A, Chaouiya C, and Thieffry D.Dynamical analysis of a generic Boolean model for the control of the mammalian cell cycle.Bioinformatics 2006 Jul 1522; (14) e124-31.pmid:16873462
- E2F: level 1 if S_5 = 1 and not (S_3 = 1 or S_9 = 1) or not (S_3 = 1 or S_5 = 1 or S_10 = 1 or S_9 = 1); otherwise 0
   inputs: CycB (inhibits), p27 (activates), CycA (inhibits), Rb (inhibits)
   Rb, CycA and CycB are all negative regulators. p27 is a positive regulator and is dominant over CycA [1].
- CycB: level 1 if not (S_1 = 1 or S_7 = 1); otherwise 0
   inputs: Cdc20 (inhibits), Cdh1 (inhibits)
   CycB is active in absence of its negative regulators: Cdc20 and Cdh1 [1].
- CycE: level 1 if S_2 = 1 and not (S_9 = 1); otherwise 0
   inputs: E2F (activates), Rb (inhibits)
   CycE is activated by E2F and not Rb [1].
- p27: level 1 if S_5 = 1 and not (S_3 = 1 or S_8 = 1 or S_10 = 1 and S_4 = 1) or not (S_3 = 1 or S_5 = 1 or S_10 = 1 or S_8 = 1 or S_4 = 1); otherwise 0
   inputs: CycB (inhibits), p27 (activates), CycA (inhibits), CycD (inhibits), CycE (activates)
   p27 is active in the absence of the cyclins; when p27 is already present, it blocks the action of CycE or CycA (but not both of them) by sequestration (Coqueret, 2003).
- UbcH10: level 1 if S_1 = 1 and not (S_7 = 1) or S_6 = 1 and (not (S_7 = 1) or S_7 = 1 and (S_3 = 1 or S_10 = 1 or S_1 = 1)) or S_10 = 1 and not (S_7 = 1) or S_3 = 1 and not (S_7 = 1) or not (S_6 = 1 or S_3 = 1 or S_10 = 1 or S_1 = 1 or S_7 = 1); otherwise 0
   inputs: UbcH10 (activates), CycB (activates), CycA (activates), Cdc20 (activates), Cdh1 (dual effect)
   Ubc has one negative regulator: Cdh1. This negative regulator can be overcome if Ubc is already active and one of its substrates, either Cdc20, CycA or CycB are active [1].
- Cdh1: level 1 if S_5 = 1 and not (S_3 = 1) or S_1 = 1 or not (S_3 = 1 or S_5 = 1 or S_10 = 1 or S_1 = 1); otherwise 0
   inputs: CycB (inhibits), p27 (activates), CycA (inhibits), Cdc20 (activates)
   The activity of Cdh1 requires the absence of CycB and CycA, which inhibit it by phosphorylation (Harper et al., 2002); Cdc20 further activates Cdh1. (Novak and Tyson,
- CycD: level 1 if S_8 = 1; otherwise 0
   inputs: CycD (activates)
   CycD activates itself and is in a constant "on" state in this model [1].
- Rb: level 1 if S_5 = 1 and not (S_3 = 1 or S_8 = 1) or not (S_3 = 1 or S_5 = 1 or S_10 = 1 or S_8 = 1 or S_4 = 1); otherwise 0
   inputs: CycB (inhibits), p27 (activates), CycA (inhibits), CycD (inhibits), CycE (inhibits)
   Rb can be activated by two system conditions: when none of the cyclin's (A, B, D & E) are active, or when p27 is active and not cyclin D or cyclin B. Cyclin D and cyclin B are dominant negative regulators over the positive regulator of p27 [1].
- CycA: level 1 if S_2 = 1 and not (S_9 = 1 or S_7 = 1 and S_6 = 1 or S_1 = 1) or S_10 = 1 and not (S_9 = 1 or S_7 = 1 and S_6 = 1 or S_1 = 1); otherwise 0
   inputs: UbcH10 (activates), CycA (activates), E2F (activates), Cdc20 (inhibits), Cdh1 (inhibits), Rb (inhibits)
   CycA is activated by itself, CycA, or E2F in the absence of its negative inhibitors. CycA's negative inhibitors are dominant over all positive regulators and are Cdc20, Rb, and a complex formed by Cdh1 and Ubc [1].